chorismate biosynthesis from 3-dehydroquinate

Organism: Arabidopsis thaliana
Source: AraCyc PMN 17

Steps:
1. 3-dehydroquinate <=> H2O + 3-dehydroshikimate (EC 4.2.1.10; 3-DEHYDROQUINATE-DEHYDRATASE-RXN)
   enzyme: dehydroquinate dehydratase, encoded by AT3G06350; evidence: PMID 16784230, 18633119, 18431481. Note: DHQ-SDH is a multifunctional enzyme. The enzyme atalyzes two consecutive reactions in the shikimate biosynthesis pathway, transforming 3-dehydroquinate (DQ) to 3-dehydroshikimate (DHS) and then to shikimate [PMID 16784230]. In addition, the enzyme can catalyze the oxidation of 3-dehydroshikimate to 3,5-didehydroshikimate, which immidiately and spontaneously rearranges to form gallate [PMID 21279669]. The enzyme has been co-crystalized with a few different substrates to elucidate its structure and bifunctional behavior [PMID 16784230]. These studies reveal that the enzyme has a concave architecture that places the active sites for the two different enzymatic activities in a face-to-face arrangement. Two compounds associated with the first reaction DQ and DHS can be siphoned off into quinate metabolic pathways. While quinates may act as important anti-herbivory and cell wall precursor compounds, it is likley important for plants to maintain a constant flux through the shikimate pathway. The bifunctional nature of this enzyme may promote that outcome by creating a higher effective concentration of DHS at the shikimate dehydrogenase active site, thus reducing the tendency for DHS to exit the chorismate biosynthetic pathway [PMID 16784230]. A series of single amino-acid change shikimate dehydrogenase active site mutants were tested in vitro to better understand this phenomenon [PMID 16784230]. The dehydroquinate dehydratase activity was not extensively characterized, but, when DQ was added to the DHQ-SDH crystal, it led to the formation of a Lys-241-dehydroshikimate Schiff base in the dehydroquinate dehydratase active site. This protein is localized to the cholorplast [PMID 18633119] and may be present in the stroma [PMID 18431481]. Studies on DHQ-SDH were performed using a truncated version of the protein lacking the first 88-amino acids of the full-length protein. They are predicted to serve as the N-terminal transit peptide directing this protein to the chloroplast [PMID 16784230].
2. H+ + 3-dehydroshikimate + NADPH => shikimate + NADP+ (EC 1.1.1.25; SHIKIMATE-5-DEHYDROGENASE-RXN)
   enzyme: shikimate dehydrogenase, encoded by AT3G06350; evidence: PMID 16784230, 18633119, 18431481. Note: DHQ-SDH is a multifunctional enzyme. The enzyme atalyzes two consecutive reactions in the shikimate biosynthesis pathway, transforming 3-dehydroquinate (DQ) to 3-dehydroshikimate (DHS) and then to shikimate [PMID 16784230]. In addition, the enzyme can catalyze the oxidation of 3-dehydroshikimate to 3,5-didehydroshikimate, which immidiately and spontaneously rearranges to form gallate [PMID 21279669]. The enzyme has been co-crystalized with a few different substrates to elucidate its structure and bifunctional behavior [PMID 16784230]. These studies reveal that the enzyme has a concave architecture that places the active sites for the two different enzymatic activities in a face-to-face arrangement. Two compounds associated with the first reaction DQ and DHS can be siphoned off into quinate metabolic pathways. While quinates may act as important anti-herbivory and cell wall precursor compounds, it is likley important for plants to maintain a constant flux through the shikimate pathway. The bifunctional nature of this enzyme may promote that outcome by creating a higher effective concentration of DHS at the shikimate dehydrogenase active site, thus reducing the tendency for DHS to exit the chorismate biosynthetic pathway [PMID 16784230]. A series of single amino-acid change shikimate dehydrogenase active site mutants were tested in vitro to better understand this phenomenon [PMID 16784230]. The dehydroquinate dehydratase activity was not extensively characterized, but, when DQ was added to the DHQ-SDH crystal, it led to the formation of a Lys-241-dehydroshikimate Schiff base in the dehydroquinate dehydratase active site. This protein is localized to the cholorplast [PMID 18633119] and may be present in the stroma [PMID 18431481]. Studies on DHQ-SDH were performed using a truncated version of the protein lacking the first 88-amino acids of the full-length protein. They are predicted to serve as the N-terminal transit peptide directing this protein to the chloroplast [PMID 16784230].
3. shikimate + ATP => H+ + shikimate 3-phosphate + ADP (EC 2.7.1.71; SHIKIMATE-KINASE-RXN)
   enzyme: shikimate kinase, encoded by SK1 (AT2G21940); evidence: PMID 19057671. Note: SK1 is one of two shikimate kinases from Arabidopsis thaliana that phosphorylate shikimate. As part of the shikimate pathway, these enzymes help to move carbon from primary metabolism to a broad range of secondary metabolites important for plant growth, development, and survival under stress [PMID 19057671]. Although they have relatively similar enzymatic activities, SK1 and SK2 expression patterns are different with SK1 transcripts being expressed most highly in mature embryos and senescing leaves while SK2 transcripts are expressed throughout vegetative development and early on during embryogenesis. In addition, SK1 transcripts rise during heat stress and recovery, whereas SK2 has higher levels of transcripts following innoculation with spores of Phytophthora infestans [PMID 19057671]. It is believed that this protein is found in the chloroplast based on the presence of a putative N-terminal transit peptide and based on the observation that shikimate kinases from spinach and tomato are targeted to the chloroplast [PMID 16667533, 1338949, 19057671].
   enzyme: shikimate kinase, encoded by SK2 (AT4G39540); evidence: PMID 19057671. Note: SK2 is one of two shikimate kinases from Arabidopsis thaliana that phosphorylate shikimate. As part of the shikimate pathway, these enzymes help to move carbon from primary metabolism to a broad range of secondary metabolites important for plant growth, development, and survival under stress [PMID 19057671]. Although they have relatively similar enzymatic activities, SK1 and SK2 expression patterns are different with SK1 transcripts being expressed most highly in mature embryos and senescing leaves while SK2 transcripts are expressed throughout vegetative development and early on during embryogenesis. In addition, SK1 transcripts rise during heat stress and recovery, whereas SK2 has higher levels of transcripts following innoculation with spores of Phytophthora infestans [PMID 19057671]. It is believed that this protein is found in the chloroplast based on the presence of a putative N-terminal transit peptide and based on the observation that shikimate kinases from spinach and tomato are targeted to the chloroplast [PMID 16667533, 1338949, 19057671].
4. shikimate 3-phosphate + phosphoenolpyruvate <=> 5-enolpyruvoyl-shikimate 3-phosphate + phosphate (EC 2.5.1.19; 2.5.1.19-RXN)
   enzyme: 3-phosphoshikimate 1-carboxyvinyltransferase, encoded by AT1G48860
   enzyme: 3-phosphoshikimate 1-carboxyvinyltransferase, encoded by EPSP (AT2G45300); evidence: PMID 3481024. Note: The gene encoding 5-enolpyruvylshikimate-3-phosphate synthase has been identified and partially characterized in Arabidopsis thaliana. Its molecular function to catalyze the condensation of phosphoenolpyruvate with shikimate 3-phosphate to yield 5-enolpyruvylshikimate 3-phosphate (EPSP) has been shown by glyphosate tolerance gained in Arabidopsis through overexpression of the gene [PMID 3481024].
5. 5-enolpyruvoyl-shikimate 3-phosphate => phosphate + chorismate (EC 4.2.3.5; CHORISMATE-SYNTHASE-RXN)
   enzyme: chorismate synthase, encoded by AT1G48850

Genes (6): MEE32, SK1, SK2, AT1G48860, AT2G45300, EMB1144

Identifier: PWY-6163
Pathway class: Chorismate Biosynthesis
Part of: chorismate biosynthesis I
Linked pathways: 3-dehydroquinate -> 3-dehydroquinate biosynthesis I
References: PMID 3481024, 16963634, 15182204, 22296303

Summary:
Supporting evidence for this pathway in Arabidopsis thaliana col: This pathway is on the list of Common Viridiplantae Pathways (CVP) generated for the COMET project, which includes pathways that are thought to be present in all or most Viridiplantae species including algae. All UPP pathways are automatically imported into databases regardless of Pathologic predictions. Summary from MetaCyc: Background In this pathway chorismate is synthesized from 3-dehydroquinate. The pathway is found in prokaryotes (both bacteria and archaea) and several eukaryotes, including ascomycete fungi, apicomplexans, plants and algae [PMID 16963634]. However, its starting point, 3-dehydroquinate, can be synthesized in different routes. In most microorganisms it is synthesized from D-erythrose 4-phosphate (see 3-dehydroquinate biosynthesis I), but the methanogens of the Euryarchaeota phylum utilize an alternative route [PMID 15182204] (see 3-dehydroquinate biosynthesis II (archaea)). Chorismate is an intermediate in the synthesis of the three aromatic amino acids: L-phenylalanine, L-tyrosine and L-tryptophan. These amino acids serve as substrates in other pathways for secondary metabolites such as alkaloids, flavonoids, lignin, coumarin, indole derivatives and other phenolic compounds [PMID 22296303]. Shikimate is an important intermediate in the chorismate biosynthetic pathway. It was first isolated from Japanese star anise. Shikimate is used for the production of some antiviral drugs used to halt the spread of the flu virus, but as a biosynthetic intermediate, it is usually not found in high concentrations in organisms. Shikimate can be easily harvested from the needles of several species of pine trees, and biosynthetic pathways in Escherichia coli have been enhanced to obtain sufficient amounts of the metabolite for commercial use. About this Pathway The first enzyme in this section of the pathway, EC 4.2.1.10, dehydrates 3-dehydroquinate to 3-dehydroshikimate, which is subsequently reduced to shikimate by EC 1.1.1.25 (or in some organisms also by EC 1.1.1.282). The next enzyme, EC 2.7.1.71, was shown in Bacillus subtilis to form a complex with the bifunctional chorismate mutase / DAHP synthase (G-279). The complex may serve as a regulatory unit [PMID 170268]. EC 2.5.1.19, catalyzes the penultimate step in chorismate biosynthesis. The synthase is activated by ammonium ions and exhibits allosteric behavior. Glyphosate acts as a competitive inhibitor with respect to phosphoenolpyruvate and as a partial uncompetitive inhibitor with respect to shikimate 3-phosphate [PMID 3111378, 7744055, 7589547]. The last enzyme of the pathway, EC 4.2.3.5, catalyzes the conversion of 5-enolpyruvoyl-shikimate 3-phosphate into chorismate, the key branch-point intermediate in aromatic biosynthesis.
